RHEA:23284: isopentenyl-diphosphate Delta-isomerase (part 1 of 2)

Enzyme classification: EC 5.3.3.2, isopentenyl-diphosphate Delta-isomerase
Equation: isopentenyl diphosphate = dimethylallyl diphosphate
Left side:
- isopentenyl diphosphate [isopentenyl diphosphate(3−)]: CHEBI:128769; formula C5H9O7P2, charge -3; SMILES C=C(C)CCOP(=O)([O-])OP(=O)([O-])[O-]
Right side:
- dimethylallyl diphosphate [prenyl diphosphate(3−)]: CHEBI:57623; formula C5H9O7P2, charge -3; SMILES CC(C)=CCOP(=O)([O-])OP(=O)([O-])[O-]
Reaction SMILES (left to right): C=C(C)CCOP(=O)([O-])OP(=O)([O-])[O-]>>CC(C)=CCOP(=O)([O-])OP(=O)([O-])[O-]
Status: approved, chemically balanced.
Gene Ontology function: GO:0004452 isopentenyl-diphosphate delta-isomerase activity
Cross-references: M-CSA M0190; Reactome R-HSA-191382.3; EcoCyc IPPISOM-RXN; MetaCyc IPPISOM-RXN; KEGG R01123

Enzymes curated in Swiss-Prot (280 proteins, 270 organisms):
- Escherichia coli (strain K12): idi, Isopentenyl-diphosphate Delta-isomerase (Q46822; physiological direction left-to-right; experimental; PMID:10419945)
- Homo sapiens (Human): IDI1, Isopentenyl-diphosphate Delta-isomerase 1 (Q13907; experimental; PMID:8806705); IDI2, Isopentenyl-diphosphate delta-isomerase 2 (Q9BXS1; experimental; PMID:17202134)
- Methanocaldococcus jannaschii (strain ATCC 43067 / DSM 2661 / JAL-1 / JCM 10045 / NBRC 100440) (Methanococcus jannaschii): fni, Isopentenyl-diphosphate delta-isomerase (Q58272; experimental; PMID:16793276)
- Phaffia rhodozyma (Yeast) (Xanthophyllomyces dendrorhous): IDI, Isopentenyl-diphosphate delta-isomerase (O42641; physiological direction left-to-right; experimental; PMID:9182699)
- Saccharolobus shibatae (strain ATCC 51178 / DSM 5389 / JCM 8931 / NBRC 15437 / B12) (Sulfolobus shibatae): fni, Isopentenyl-diphosphate delta-isomerase (P61615; experimental; PMID:22158896)
- Saccharomyces cerevisiae (strain ATCC 204508 / S288c) (Baker's yeast): IDI1, Isopentenyl-diphosphate delta-isomerase (P15496; physiological direction left-to-right; experimental; PMID:2223785, PMID:2681212, PMID:7908830)
- Streptomyces sp. (strain CL190): fni, Isopentenyl-diphosphate delta-isomerase (Q9KWG2; experimental; PMID:11158573)
- Thermus thermophilus (strain ATCC BAA-163 / DSM 7039 / HB27): fni, Isopentenyl-diphosphate delta-isomerase (Q746I8; experimental; PMID:17428035)
- Aeropyrum pernix (strain ATCC 700893 / DSM 11879 / JCM 9820 / NBRC 100138 / K1): fni, Isopentenyl-diphosphate delta-isomerase (Q9YB30; by sequence model)
- Agromyces mediolanus (Corynebacterium mediolanum): idi, Isopentenyl-diphosphate Delta-isomerase (Q8KP37; by sequence model)
- Aliivibrio fischeri (strain ATCC 700601 / ES114) (Vibrio fischeri): idi, Isopentenyl-diphosphate Delta-isomerase (Q5E7U8; by sequence model)
- Aliivibrio fischeri (strain MJ11) (Vibrio fischeri): idi, Isopentenyl-diphosphate Delta-isomerase (B5F9P6; by sequence model)
- Arabidopsis thaliana (Mouse-ear cress): IPP1, Isopentenyl-diphosphate Delta-isomerase I, chloroplastic (Q38929); IPP2, Isopentenyl-diphosphate Delta-isomerase II, chloroplastic (Q42553)
- Archaeoglobus fulgidus (strain ATCC 49558 / DSM 4304 / JCM 9628 / NBRC 100126 / VC-16): fni, Isopentenyl-diphosphate delta-isomerase (O27997; by sequence model)
- Aromatoleum aromaticum (strain DSM 19018 / LMG 30748 / EbN1) (Azoarcus sp. (strain EbN1)): idi2, Isopentenyl-diphosphate Delta-isomerase 2 (Q5NWG5; by sequence model); idi1, Isopentenyl-diphosphate Delta-isomerase 1 (Q5P011; by sequence model)
- Aspergillus fumigatus (strain ATCC MYA-4609 / CBS 101355 / FGSC A1100 / Af293) (Neosartorya fumigata): idi1, Isopentenyl-diphosphate delta-isomerase idi1 (Q4WM52; physiological direction left-to-right; curator inference; PMID:16110826)
- Bacillus anthracis: fni, Isopentenyl-diphosphate delta-isomerase (Q81SX4; by sequence model)
- Bacillus anthracis (strain A0248): fni, Isopentenyl-diphosphate delta-isomerase (C3P586; by sequence model)
- Bacillus anthracis (strain CDC 684 / NRRL 3495): fni, Isopentenyl-diphosphate delta-isomerase (C3L9F9; by sequence model)
- Bacillus cereus (strain 03BB102): fni, Isopentenyl-diphosphate delta-isomerase (C1EMZ6; by sequence model)
- Bacillus cereus (strain AH187): fni, Isopentenyl-diphosphate delta-isomerase (B7HL09; by sequence model)
- Bacillus cereus (strain AH820): fni, Isopentenyl-diphosphate delta-isomerase (B7JGY4; by sequence model)
- Bacillus cereus (strain ATCC 10987 / NRS 248): fni, Isopentenyl-diphosphate delta-isomerase (Q73AZ6; by sequence model)
- Bacillus cereus (strain ATCC 14579 / DSM 31 / CCUG 7414 / JCM 2152 / NBRC 15305 / NCIMB 9373 / NCTC 2599 / NRRL B-3711): fni, Isopentenyl-diphosphate delta-isomerase (Q81FS0; by sequence model)
- Bacillus cereus (strain B4264): fni, Isopentenyl-diphosphate delta-isomerase (B7HHQ2; by sequence model)
- Bacillus cereus (strain G9842): fni, Isopentenyl-diphosphate delta-isomerase (B7IP77; by sequence model)
- Bacillus cereus (strain Q1): fni, Isopentenyl-diphosphate delta-isomerase (B9IVM2; by sequence model)
- Bacillus cereus (strain ZK / E33L): fni, Isopentenyl-diphosphate delta-isomerase (Q63DN3; by sequence model)
- Bacillus cytotoxicus (strain DSM 22905 / CIP 110041 / 391-98 / NVH 391-98): fni, Isopentenyl-diphosphate delta-isomerase (A7GN36; by sequence model)
- Bacillus licheniformis (strain ATCC 14580 / DSM 13 / JCM 2505 / CCUG 7422 / NBRC 12200 / NCIMB 9375 / NCTC 10341 / NRRL NRS-1264 / Gibson 46): fni, Isopentenyl-diphosphate delta-isomerase (Q65I10; by sequence model)
- Bacillus mycoides (strain KBAB4) (Bacillus weihenstephanensis): fni, Isopentenyl-diphosphate delta-isomerase (A9VMA7; by sequence model)
- Bacillus pumilus (strain SAFR-032): fni, Isopentenyl-diphosphate delta-isomerase (A8FEM3; by sequence model)
- Bacillus subtilis (strain 168): fni, Isopentenyl-diphosphate delta-isomerase (P50740; by sequence model)
- Bacillus thuringiensis (strain Al Hakam): fni, Isopentenyl-diphosphate delta-isomerase (A0RBV4; by sequence model)
- Bacillus thuringiensis subsp. konkukian (strain 97-27): fni, Isopentenyl-diphosphate delta-isomerase (Q6HL56; by sequence model)
- Bacillus velezensis (strain DSM 23117 / BGSC 10A6 / LMG 26770 / FZB42) (Bacillus amyloliquefaciens subsp. plantarum): fni, Isopentenyl-diphosphate delta-isomerase (A7Z638; by sequence model)
- Bdellovibrio bacteriovorus (strain ATCC 15356 / DSM 50701 / NCIMB 9529 / HD100): fni, Isopentenyl-diphosphate delta-isomerase (Q6MMK2; by sequence model)
- Borrelia garinii subsp. bavariensis (strain ATCC BAA-2496 / DSM 23469 / PBi) (Borreliella bavariensis): fni, Isopentenyl-diphosphate delta-isomerase (Q660I6; by sequence model)
- Borreliella afzelii (strain PKo) (Borrelia afzelii): fni, Isopentenyl-diphosphate delta-isomerase (Q0SMG9; by sequence model)
- Borreliella burgdorferi (strain ATCC 35210 / DSM 4680 / CIP 102532 / B31) (Borrelia burgdorferi): fni, Isopentenyl-diphosphate delta-isomerase (O51627; by sequence model)
- Bos taurus (Bovine): IDI1, Isopentenyl-diphosphate Delta-isomerase 1 (Q1LZ95; by similarity)
- Brevibacterium linens: idi, Isopentenyl-diphosphate Delta-isomerase (Q9KK75; by sequence model)
- Burkholderia multivorans (strain ATCC 17616 / 249): idi, Isopentenyl-diphosphate Delta-isomerase (A9AST0; by sequence model)
- Camptotheca acuminata (Happy tree): IPI1, Isopentenyl-diphosphate Delta-isomerase I (O48964); IPI2, Isopentenyl-diphosphate Delta-isomerase II (O48965)
- Candida albicans (strain SC5314 / ATCC MYA-2876) (Yeast): IDI1, Isopentenyl-diphosphate delta-isomerase (A0A1D8PLI2; physiological direction left-to-right; by similarity)
- Cannabis sativa (Hemp) (Marijuana): IDI, Isopentenyl-diphosphate Delta-isomerase 1, chloroplastic (A0A7C9FSB8; physiological direction left-to-right; by similarity)
- Cereibacter sphaeroides (strain ATCC 17023 / DSM 158 / JCM 6121 / CCUG 31486 / LMG 2827 / NBRC 12203 / NCIMB 8253 / ATH 2.4.1.) (Rhodobacter sphaeroides): idi, Isopentenyl-diphosphate Delta-isomerase (Q9Z5D3; by sequence model)
- Cereibacter sphaeroides (strain ATCC 17025 / ATH 2.4.3) (Rhodobacter sphaeroides): idi, Isopentenyl-diphosphate Delta-isomerase (A4WRA6; by sequence model)
- Cereibacter sphaeroides (strain ATCC 17029 / ATH 2.4.9) (Rhodobacter sphaeroides): idi, Isopentenyl-diphosphate Delta-isomerase (A3PL07; by sequence model)
- Cereibacter sphaeroides (strain KD131 / KCTC 12085) (Rhodobacter sphaeroides): idi, Isopentenyl-diphosphate Delta-isomerase (B9KK15; by sequence model)
- Chlorobaculum parvum (strain DSM 263 / NCIMB 8327) (Chlorobium vibrioforme subsp. thiosulfatophilum): fni, Isopentenyl-diphosphate delta-isomerase (B3QQG6; by sequence model)
- Chlorobaculum tepidum (strain ATCC 49652 / DSM 12025 / NBRC 103806 / TLS) (Chlorobium tepidum): fni, Isopentenyl-diphosphate delta-isomerase (Q8KFR5; by sequence model)
- Chlorobium chlorochromatii (strain CaD3): fni, Isopentenyl-diphosphate delta-isomerase (Q3AQM4; by sequence model)
- Chlorobium limicola (strain DSM 245 / NBRC 103803 / 6330): fni, Isopentenyl-diphosphate delta-isomerase (B3EFC7; by sequence model)
- Chlorobium luteolum (strain DSM 273 / BCRC 81028 / 2530) (Pelodictyon luteolum): fni, Isopentenyl-diphosphate delta-isomerase (Q3B213; by sequence model)
- Chlorobium phaeobacteroides (strain DSM 266 / SMG 266 / 2430): fni, Isopentenyl-diphosphate delta-isomerase (A1BDG7; by sequence model)
- Chlorobium phaeovibrioides (strain DSM 265 / 1930) (Prosthecochloris vibrioformis (strain DSM 265)): fni, Isopentenyl-diphosphate delta-isomerase (A4SGE6; by sequence model)
- Citrobacter freundii: idi, Isopentenyl-diphosphate Delta-isomerase (Q7X5H2; by sequence model)
- Citrobacter koseri (strain ATCC BAA-895 / CDC 4225-83 / SGSC4696): idi, Isopentenyl-diphosphate Delta-isomerase (A8AP95; by sequence model)
- Clarkia breweri (Fairy fans) (Eucharidium breweri): IPI2, Isopentenyl-diphosphate Delta-isomerase II (Q39471); IPI1, Isopentenyl-diphosphate Delta-isomerase I (Q39472)
- Clarkia xantiana (Gunsight clarkia): IPI2, Isopentenyl-diphosphate Delta-isomerase II (Q39664)
- Clavibacter michiganensis subsp. michiganensis (strain NCPPB 382): idi, Isopentenyl-diphosphate Delta-isomerase (A5CV36; by sequence model)
- Clavibacter sepedonicus (Clavibacter michiganensis subsp. sepedonicus): idi, Isopentenyl-diphosphate Delta-isomerase (B0RIB7; by sequence model)
- Corynebacterium diphtheriae (strain ATCC 700971 / NCTC 13129 / Biotype gravis): idi, Isopentenyl-diphosphate Delta-isomerase (P60923; by sequence model)
- Corynebacterium efficiens (strain DSM 44549 / YS-314 / AJ 12310 / JCM 11189 / NBRC 100395): idi, Isopentenyl-diphosphate Delta-isomerase (Q8FND7; by sequence model)
- Corynebacterium glutamicum (strain ATCC 13032 / DSM 20300 / JCM 1318 / BCRC 11384 / CCUG 27702 / LMG 3730 / NBRC 12168 / NCIMB 10025 / NRRL B-2784 / 534): idi, Isopentenyl-diphosphate Delta-isomerase (Q8NN99; by sequence model)
- Corynebacterium glutamicum (strain R): idi, Isopentenyl-diphosphate Delta-isomerase (A4QG13; by sequence model)
- Cronobacter sakazakii (strain ATCC BAA-894) (Enterobacter sakazakii): fni, Isopentenyl-diphosphate delta-isomerase (A7MPA0; by sequence model)
- Cutibacterium acnes (strain DSM 16379 / KPA171202) (Propionibacterium acnes): idi, Isopentenyl-diphosphate Delta-isomerase (Q6A5Z1; by sequence model)
- Deinococcus radiodurans (strain ATCC 13939 / DSM 20539 / JCM 16871 / CCUG 27074 / LMG 4051 / NBRC 15346 / NCIMB 9279 / VKM B-1422 / R1): fni, Isopentenyl-diphosphate delta-isomerase (Q9RVE2; by sequence model)
- Dictyostelium discoideum (Social amoeba): ipi, Isopentenyl-diphosphate Delta-isomerase (Q9NH02)
- Dinoroseobacter shibae (strain DSM 16493 / NCIMB 14021 / DFL 12): idi, Isopentenyl-diphosphate Delta-isomerase (A8LQ20; by sequence model)
- Enterobacter sp. (strain 638): idi, Isopentenyl-diphosphate Delta-isomerase (A4WE41; by sequence model)
- Enterococcus faecalis (strain ATCC 700802 / V583): fni, Isopentenyl-diphosphate delta-isomerase (Q837E2; by sequence model)
- Escherichia coli (strain ATCC 8739 / DSM 1576 / NBRC 3972 / NCIMB 8545 / WDCM 00012 / Crooks): idi, Isopentenyl-diphosphate Delta-isomerase (B1ITB3; by sequence model)
- Escherichia coli (strain K12 / DH10B): idi, Isopentenyl-diphosphate Delta-isomerase (B1XEH6; by sequence model)
- Escherichia coli (strain K12 / MC4100 / BW2952): idi, Isopentenyl-diphosphate Delta-isomerase (C5A0G1; by sequence model)
- Escherichia coli (strain SE11): idi, Isopentenyl-diphosphate Delta-isomerase (B6I722; by sequence model)
- Escherichia coli (strain SMS-3-5 / SECEC): idi, Isopentenyl-diphosphate Delta-isomerase (B1LR71; by sequence model)
- Escherichia coli (strain UTI89 / UPEC): idi, Isopentenyl-diphosphate Delta-isomerase (Q1R7E2; by sequence model)
- Escherichia coli O127:H6 (strain E2348/69 / EPEC): idi, Isopentenyl-diphosphate Delta-isomerase (B7UHT8; by sequence model)
- Escherichia coli O139:H28 (strain E24377A / ETEC): idi, Isopentenyl-diphosphate Delta-isomerase (A7ZQZ8; by sequence model)
- Escherichia coli O157:H7: idi, Isopentenyl-diphosphate Delta-isomerase (Q8XD58; by sequence model)
- Escherichia coli O157:H7 (strain EC4115 / EHEC): idi, Isopentenyl-diphosphate Delta-isomerase (B5YQ81; by sequence model)
- Escherichia coli O17:K52:H18 (strain UMN026 / ExPEC): idi, Isopentenyl-diphosphate Delta-isomerase (B7N7D3; by sequence model)
- Escherichia coli O1:K1 / APEC: idi, Isopentenyl-diphosphate Delta-isomerase (A1AF79; by sequence model)
- Escherichia coli O45:K1 (strain S88 / ExPEC): idi, Isopentenyl-diphosphate Delta-isomerase (B7MM76; by sequence model)
- Escherichia coli O6:H1 (strain CFT073 / ATCC 700928 / UPEC): idi, Isopentenyl-diphosphate Delta-isomerase (Q8FE75; by sequence model)
- Escherichia coli O6:K15:H31 (strain 536 / UPEC): idi, Isopentenyl-diphosphate Delta-isomerase (Q0TDW3; by sequence model)
- Escherichia coli O7:K1 (strain IAI39 / ExPEC): idi, Isopentenyl-diphosphate Delta-isomerase (B7NW30; by sequence model)
- Escherichia coli O8 (strain IAI1): idi, Isopentenyl-diphosphate Delta-isomerase (B7LYF3; by sequence model)
- Escherichia coli O81 (strain ED1a): idi, Isopentenyl-diphosphate Delta-isomerase (B7MZ42; by sequence model)
- Escherichia coli O9:H4 (strain HS): idi, Isopentenyl-diphosphate Delta-isomerase (A8A430; by sequence model)
- Frankia alni (strain DSM 45986 / CECT 9034 / ACN14a): idi, Isopentenyl-diphosphate Delta-isomerase (Q0RBQ7; by sequence model)
- Geobacillus sp. (strain WCH70): fni, Isopentenyl-diphosphate delta-isomerase (C5D3G3; by sequence model)
- Gibberella zeae (strain ATCC MYA-4620 / CBS 123657 / FGSC 9075 / NRRL 31084 / PH-1) (Wheat head blight fungus) (Fusarium graminearum): IDI1, Isopentenyl-diphosphate delta-isomerase IDI1 (I1RZ92; physiological direction left-to-right; curator inference; PMID:30874562)
- Haloarcula marismortui (strain ATCC 43049 / DSM 3752 / JCM 8966 / VKM B-1809) (Halobacterium marismortui): idi, Isopentenyl-diphosphate Delta-isomerase (Q5UX45; by sequence model)
- Halobacterium salinarum (strain ATCC 700922 / JCM 11081 / NRC-1) (Halobacterium halobium): fni, Isopentenyl-diphosphate delta-isomerase (Q9HHE4; by sequence model); idi, Isopentenyl-diphosphate Delta-isomerase (Q9HP40; by sequence model)
- Halorhodospira halophila (strain DSM 244 / SL1) (Ectothiorhodospira halophila (strain DSM 244 / SL1)): idi, Isopentenyl-diphosphate Delta-isomerase (A1WXH5; by sequence model)
- Hydrogenovibrio crunogenus (strain DSM 25203 / XCL-2) (Thiomicrospira crunogena): fni, Isopentenyl-diphosphate delta-isomerase (Q31EW3; by sequence model)
- Ignicoccus hospitalis (strain KIN4/I / DSM 18386 / JCM 14125): fni, Isopentenyl-diphosphate delta-isomerase (A8AAN4; by sequence model)
- Jannaschia sp. (strain CCS1): idi, Isopentenyl-diphosphate Delta-isomerase (Q28W27; by sequence model)
- Kitasatospora griseola (Streptomyces griseolosporeus): fni, Isopentenyl-diphosphate delta-isomerase (Q9KWF6; by sequence model)
- Klebsiella pneumoniae subsp. pneumoniae (strain ATCC 700721 / MGH 78578): idi, Isopentenyl-diphosphate Delta-isomerase (A6TDP3; by sequence model)
- Klebsiella variicola (strain 342) (Klebsiella pneumoniae): idi, Isopentenyl-diphosphate Delta-isomerase (B5XUF5; by sequence model)
- Kocuria rhizophila (strain ATCC 9341 / DSM 348 / NBRC 103217 / DC2201): idi, Isopentenyl-diphosphate Delta-isomerase (B2GFH1; by sequence model)
- Lacticaseibacillus casei (strain BL23) (Lactobacillus casei): fni, Isopentenyl-diphosphate delta-isomerase (B3WEJ5; by sequence model)
- Lacticaseibacillus paracasei (strain ATCC 334 / BCRC 17002 / CCUG 31169 / CIP 107868 / KCTC 3260 / NRRL B-441) (Lactobacillus paracasei): fni, Isopentenyl-diphosphate delta-isomerase (Q038V3; by sequence model)
- Lactiplantibacillus plantarum (strain ATCC BAA-793 / NCIMB 8826 / WCFS1) (Lactobacillus plantarum): fni, Isopentenyl-diphosphate delta-isomerase (Q88WB6; by sequence model)
- Lactococcus lactis subsp. lactis (strain IL1403) (Streptococcus lactis): fni, Isopentenyl-diphosphate delta-isomerase (Q9CIF5; by sequence model)
- Latilactobacillus sakei subsp. sakei (strain 23K) (Lactobacillus sakei subsp. sakei): fni, Isopentenyl-diphosphate delta-isomerase (Q38X74; by sequence model)
- Legionella pneumophila (strain Corby): fni, Isopentenyl-diphosphate delta-isomerase (A5IDN6; by sequence model)
- Legionella pneumophila (strain Lens): fni, Isopentenyl-diphosphate delta-isomerase (Q5WUY8; by sequence model)
- Legionella pneumophila (strain Paris): fni, Isopentenyl-diphosphate delta-isomerase (Q5X3K0; by sequence model)
- Legionella pneumophila subsp. pneumophila (strain Philadelphia 1 / ATCC 33152 / DSM 7513): fni, Isopentenyl-diphosphate delta-isomerase (Q5ZTV7; by sequence model)
- Leifsonia xyli subsp. xyli (strain CTCB07): idi, Isopentenyl-diphosphate Delta-isomerase (Q6AC73; by sequence model)
- Levilactobacillus brevis (strain ATCC 367 / BCRC 12310 / CIP 105137 / JCM 1170 / LMG 11437 / NCIMB 947 / NCTC 947) (Lactobacillus brevis): fni, Isopentenyl-diphosphate delta-isomerase (Q03S19; by sequence model)
- Limosilactobacillus reuteri (strain DSM 20016) (Lactobacillus reuteri): fni, Isopentenyl-diphosphate delta-isomerase (A5VK00; by sequence model)
- Limosilactobacillus reuteri subsp. reuteri (strain JCM 1112) (Lactobacillus reuteri): fni, Isopentenyl-diphosphate delta-isomerase (B2G7E3; by sequence model)
- Listeria innocua serovar 6a (strain ATCC BAA-680 / CLIP 11262): fni, Isopentenyl-diphosphate delta-isomerase (Q92BX2; by sequence model)
- Listeria monocytogenes serotype 4a (strain HCC23): fni, Isopentenyl-diphosphate delta-isomerase (B8DFU4; by sequence model)
- Listeria monocytogenes serotype 4b (strain CLIP80459): fni, Isopentenyl-diphosphate delta-isomerase (C1L2T9; by sequence model)
- Listeria monocytogenes serotype 4b (strain F2365): fni, Isopentenyl-diphosphate delta-isomerase (Q71ZT7; by sequence model)
- Listeria monocytogenes serovar 1/2a (strain ATCC BAA-679 / EGD-e): fni, Isopentenyl-diphosphate delta-isomerase (Q8Y7A5; by sequence model)
- Listeria welshimeri serovar 6b (strain ATCC 35897 / DSM 20650 / CCUG 15529 / CIP 8149 / NCTC 11857 / SLCC 5334 / V8): fni, Isopentenyl-diphosphate delta-isomerase (A0AII5; by sequence model)
- Macaca fascicularis (Crab-eating macaque) (Cynomolgus monkey): IDI1, Isopentenyl-diphosphate Delta-isomerase 1 (Q4R4W5; by similarity)
- Mesocricetus auratus (Golden hamster): IDI1, Isopentenyl-diphosphate Delta-isomerase 1 (O35586; by similarity)
- Mesorhizobium japonicum (strain LMG 29417 / CECT 9101 / MAFF 303099) (Mesorhizobium loti (strain MAFF 303099)): fni, Isopentenyl-diphosphate delta-isomerase (Q989L5; by sequence model)
- Metallosphaera sedula (strain ATCC 51363 / DSM 5348 / JCM 9185 / NBRC 15509 / TH2): fni, Isopentenyl-diphosphate delta-isomerase (A4YIM3; by sequence model)
- Methanococcoides burtonii (strain DSM 6242 / NBRC 107633 / OCM 468 / ACE-M): fni, Isopentenyl-diphosphate delta-isomerase (Q12TH8; by sequence model)
- Methanococcus aeolicus (strain ATCC BAA-1280 / DSM 17508 / OCM 812 / Nankai-3): fni, Isopentenyl-diphosphate delta-isomerase (A6UW89; by sequence model)
- Methanococcus maripaludis (strain DSM 14266 / JCM 13030 / NBRC 101832 / S2 / LL): fni, Isopentenyl-diphosphate delta-isomerase (Q6M174; by sequence model)
